The SLC and TCST-Associated Component (STAC-A) Family (TC 8.A.59)

Transporter Classification Database family. Class 8: Accessory Factors Involved in Transport; subclass 8.A: Auxiliary transport proteins. Superfamily: Adenylate/Guanylate Cyclase (A/GCyc) Superfamily.

Transmembrane receptors, integral components of sensory pathways in prokaryotes, share a common dimeric architecture, consisting in its basic form of an N-terminal extracellular sensor, two transmembrane helices, and an intracellular effector. An archaeal receptor, Af1503 (here designated STAC-A) from Archaeoglobus fulgidus has the two usual TMSs, but is C-terminally shortened, lacking a recognizable effector module. Instead, a HAMP domain forms the sole extension for signal transduction in the cytosol (Korycinski et al. 2015). Members of this family are found both as stand-alone proteins and as domains within extant receptors. In general, the latter appear as connectors between members of the Solute:Sodium Symporter Family (TC#2.A.21; SLC5) transmembrane domains and two-component signal transduction domains. This is seen, for example, in the histidine kinase CbrA, which is a global regulator of metabolism, virulence, and antibiotic resistance in Pseudomonads. This domain family mediates signal transduction in systems regulating transport processes (Korycinski et al. 2015).